MNXR158577: HMR 2703

Reaction: (R)-carnitine [side 1] + O-behenoylcarnitine [side 2] = (R)-carnitine [side 2] + O-behenoylcarnitine [side 1]
Mass and charge balanced. Transport between compartments.
Compounds:
- (R)-carnitine (MNXM1105737; chebi:16347), C7H15NO3, charge 0, SMILES C[N+](C)(C)C[C@H](O)CC(=O)[O-]
- O-behenoylcarnitine (MNXM158874; chebi:73105), C29H57NO4, charge 0, SMILES CCCCCCCCCCCCCCCCCCCCCC(=O)OC(CC(=O)[O-])C[N+](C)(C)C

The same reaction in each source database:
- BiGG HMR_2703 (HMR 2703): L-Carnitine [mitochondrion] + Docosanoylcarnitine [cytosol] = L-Carnitine [cytosol] + Docosanoylcarnitine [mitochondrion]
- BiGG HMR_2851 (HMR 2851): L-Carnitine [endoplasmic reticulum] + Docosanoylcarnitine [cytosol] = L-Carnitine [cytosol] + Docosanoylcarnitine [endoplasmic reticulum]
